Curated chemical-gene interactions, Comparative Toxicogenomics Database
Organism: Rattus norvegicus

Effects on cell and tissue processes:
- the compound results in increased positive regulation of neuron death, in Medulla Oblongata, Motor Neurons (PMID 30179644)
- the compound results in increased positive regulation of neuron death, in Medulla Oblongata, Motor Neurons, Hypoglossal Nerve (PMID 30179644)

Compound: cholera toxin B-saporin conjugate (MeSH C420112)
